Organism: Pseudomonas aeruginosa PAO1
Source: PAMDB

Metabolites
D-Galactose; D-Maltose; L-Aspartic acid; Ribose

Pathway: Bacterial chemotaxis (pae02030)